ADAMTSL3 (Homo sapiens): relations recorded in Comparative Toxicogenomics Database
Gene-to-gene relations here were derived automatically, often by joining two papers through a shared chemical. They need not mean that one gene acts on the other.

ADAMTSL3 has its state changed by AQP7 [PMID 11972053, 32406909]; AQP9 [PMID 11972053, 19341753, 32406909]; AS3MT [PMID 28537708, 32406909]; CTSL [PMID 23968587, 32406909]; GSTO1 [PMID 16930657, 32406909]; PNP [PMID 12928150, 19248796, 32406909]; SLCO1B1 [PMID 16479312, 32406909].
ADAMTSL3 is affected by Aflatoxin B2 alpha [PMID 30157460]; Arsenic Trioxide [PMID 26705709]; CGP 52608 [PMID 28238834]; N-Nitrosopyrrolidine [PMID 32234424]; O-methyleugenol [PMID 32234424]; aflatoxin B1 [PMID 22100608]; arsenite(3-) [PMID 32406909]; benzo[a]pyrene [PMID 27901495, 30157460, 32234424]; benzo[e]pyrene [PMID 30157460]; butanal [PMID 26079696]; copper(II) sulfate [PMID 19549813]; doxorubicin [PMID 29803840]; entinostat [PMID 27188386]; hydrogen peroxide [PMID 18951874]; methapyrilene [PMID 30157460]; nickel sulfate [PMID 22714537]; paracetamol [PMID 21420995, 33387578]; potassium chromate [PMID 22714537]; propanal [PMID 26079696]; raloxifene hydrochloride [PMID 14699072]; sodium arsenite [PMID 22714537, 29301061, 29361514, 37682722]; testosterone enanthate [PMID 17440010]; theophylline [PMID 18951874]; toluene [PMID 26717081]; triclosan [PMID 30510588].
ADAMTSL3 is affected by valproic acid [PMID 29154799]; zoledronic acid [PMID 24714768].
ADAMTSL3 is in a complex with G3BP1; RORA.